Possible Homo sapiens genes, matched automatically to the figure's text: LIF, SUMO1, STAT3, SOX2, NANOG, KLF5, MRAS, SOCS3

Caption: LIF signaling and post-translational modifications of some stemness transcription factors. The maintenance of self-renewal and pluripotency in mESC is controlled by extrinsic signaling pathway (LIF) and intrinsic self-renewal factors (eg: Oct4, Sox2 and Nanog). LIF binds to its heterodimeric receptor which leads to the activation of receptor associated Janus kinases (JAKs) which phosphorylate receptor docking sites and Stat3 on tyrosine 705 (Tyr705). Then, dimers of Phospho-Stat3 translocate to the nucleus and activate the transcription of target genes that are essential for ES cell self-renewal (eg: Klf4, Klf5 which induces expression of Mras GTPase). The activated Stat3 leads also to expression of its own repressor like Socs3, which serves as a negative feedback signal. Phosphorylation, Ubiquitination, SUMOylation and Acetylation of Oct4, Sox2 and Nanog control protein activity, expression, and stability, which result in modulation of ESC self-renewal activity. S stands for “stabilization” of the protein. Arrow indicates “activation” while the line indicates “repression”.
Paper: The Oct4 protein: more than a magic stemness marker. Dana Zeineddine, et al. Am J Stem Cells. 2014;3(2):74-82. PMC4163606, Figure 1
Pathway figure: LIF signaling and post-translational modifications of some stemness transcription factors
